Diagram of TLR signaling pathways
The application of Toll like receptors for cancer therapy. Eui Young So, et al. Int J Biol Sci. 2010;6(7):675-681. PMC2974170, F1

Diagram of TLR signaling pathways. TLRs localize to different subcellular compartments according to the molecular nature of the relevant ligands. TLR3, TLR7/8 and TLR9 are located at endolysosomal compartment and recognized dsRNA or ssRNA or unmethylated CpG DNA, respectively. In contrast, TLR2, TLR4, TLR5, and TLR11 are mainly displayed on plasma membrane and recognize indicated ligands. TLR2/1 heterodimers respond to triacyl lipopeptide, while TLR2/6 heterodimers recognize diacyl lipopeptide. CD14 and MD-2 are accessory proteins required for LPS/TLR4 ligation. Following ligation with their respective ligands, TLRs recruit downstream adaptor molecules, such as MyD88 (all TLRs except TLR3) and TRIF (TLR3 and TLR4), to activate IRAK4, TRAF6 and IKKε/TBK1. These sequentially activate signaling pathway of NF-κB, p38 MAPK and JNK, leading to a series of specific cellular responses related to cell survival, proliferation and inflammation. IRF3 and 7 are also activated downstream of TLR3, 7, 8 and 9. These signaling mediate the production of type 1 interferon and antiviral immune responses. MyD88:Myeloid differentiation primary-response protein 88, IRAK:IL-1R-associated kinase, TRAM:TRIF-related adaptor molecules, TIRAP:TIR domain containing adaptor protein, TRAF:TNF receptor-associated factor, TAB:TGF-β activated kinase 1/MAP3K7 binding protein, TAK:TGF--activated kinase,IKK:inhibitor of kappa light polypeptide gene enhancer in B-cells kinase, MIKK:mitogen-activated protein kinase kinase.

Text mining of the figure suggests these Homo sapiens genes: MYD88, TIRAP, IRAK4, TRAF6, IRAK1, TBK1, TAB1, IRF3, IRF7, TLR3, TLR9, TLR7, TLR8
Text mining of the figure suggests these Mus musculus genes: Myd88, Tirap, Irak4, Traf6, Irak1, Tbk1, Tab1, Irf3, Irf7, Tlr3, Tlr9, Tlr7, Tlr8
